Complex: Ctf3p protein complex
Organism: Saccharomyces cerevisiae S288C
Source: CYC2008 curated catalogue

Subunits:
- CTF3
- MCM16
- MCM22

Method: Affinity Capture-Western
References: PMID 11782448